EC 2.8.2.16: thiol sulfotransferase (BRENDA)

Protein:
- Cyanophora paradoxa [Schmidt 1979]
- cyanobacterium; Synechococcus sp., Synechococcus sp. 6301 [Schmidt 1978]
- var. Samsun; Nicotiana tabacum [Schwenn 1980]

Natural substrates and products:
- 3'-phosphoadenylylsulfate + a thiol -> adenosine 3',5'-bisphosphate + an S-alkyl thiosulfate (involved in assimilatory sulfate reduction); Synechococcus sp., Synechococcus sp. 6301 [Schmidt 1978]

Substrates and products:
- adenosine 5'-phosphosulfate (APS) is no substrate; Synechococcus sp., Synechococcus sp. 6301 [Schmidt 1978]
- specificity; Synechococcus sp., Synechococcus sp. 6301 [Schmidt 1978]
- 3'-phosphoadenylylsulfate + 2',3'-dimercaptopropanol -> ?; Cyanophora paradoxa [Schmidt 1979]
- 3'-phosphoadenylylsulfate + a thiol -> adenosine 3',5'-bisphosphate + an S-alkyl thiosulfate; Cyanophora paradoxa [Schmidt 1979]
- 3'-phosphoadenylylsulfate + a thiol -> adenosine 3',5'-bisphosphate + an S-alkyl thiosulfate (i.e. 3'-phosphoadenosine 5'-phosphosulfate or PAPS, specific for PAPS; product: i.e. 3',5'-ADP); Synechococcus sp., Synechococcus sp. 6301 [Schmidt 1978]
- 3'-phosphoadenylylsulfate + a thiol -> adenosine 3',5'-bisphosphate + an S-alkyl thiosulfate (product: i.e. 3',5'-ADP); Nicotiana tabacum [Schwenn 1980]
- 3'-phosphoadenylylsulfate + cysteine -> adenosine 3',5'-bisphosphate + 2-amino-3-sulfosulfanyl-propionic acid (at about 25% the rate with dithiols); Cyanophora paradoxa [Schmidt 1979]
- 3'-phosphoadenylylsulfate + dithioerythritol -> ?; Cyanophora paradoxa, Synechococcus sp., Synechococcus sp. 6301 [Schmidt 1979, Schmidt 1978]
- 3'-phosphoadenylylsulfate + glutathione -> ? (at about 25% the rate with dithiols); Cyanophora paradoxa [Schmidt 1979]
- 3'-phosphoadenylylsulfate + mercaptoethanol -> adenosine 3',5'-bisphosphate + thiosulfuric acid S-ethylester (at about 25% the rate with dithiols); Cyanophora paradoxa [Schmidt 1979]

Cofactors:
- thioredoxin (activation); Cyanophora paradoxa [Schmidt 1979]
- thioredoxin (requirement); Synechococcus sp. [Schmidt 1978]

Metals and ions:
- Mg2+ (20% activation at 5-10 mM, severe inhibition above 50 mM); Synechococcus sp. [Schmidt 1978]
- Na2SO4 (required, activation); Cyanophora paradoxa [Schmidt 1979]

Inhibitors (-):
- no inhibition by 2'-AMP, 3'-AMP, cAMP; Cyanophora paradoxa [Schmidt 1979]
- no inhibition by 2'-AMP, 3'-AMP, cAMP; no inhibition by cysteic acid, cysteine or methionine; Synechococcus sp. [Schmidt 1978]
- 2',5'-ADP; Synechococcus sp. [Schmidt 1978]
- 2',5'-ADP (no inhibition); Cyanophora paradoxa [Schmidt 1979]
- 3',5'-ADP (no inhibition); Cyanophora paradoxa [Schmidt 1979]
- 3',5'-ADP (product inhibition); Synechococcus sp. [Schmidt 1978]
- 5'-ADP (kinetics); Cyanophora paradoxa [Schmidt 1979]
- 5'-ADP (no inhibition); Synechococcus sp. [Schmidt 1978]
- 5'-AMP (kinetics); Cyanophora paradoxa [Schmidt 1979]
- 5'-AMP (no inhibition); Synechococcus sp. [Schmidt 1978]
- adenosine 5'-phosphosulfate (i.e. APS, strong, reversible by higher PAPS-concentrations); Cyanophora paradoxa [Schmidt 1979]
- Mg2+ (above 50 mM, activation at 5-10 mM); Synechococcus sp. [Schmidt 1978]

Ki:
- 0.29 mM for 5'-ADP (pH 8.5); Cyanophora paradoxa [Schmidt 1979]
- 0.3 mM for adenosine 5'-phosphosulfate (pH 8.5); Cyanophora paradoxa [Schmidt 1979]
- 0.43 mM for 5'-AMP (pH 8.5); Cyanophora paradoxa [Schmidt 1979]

KM:
- 0.0083 mM for 3'-phosphoadenylylsulfate (pH 8.5); Cyanophora paradoxa [Schmidt 1979]
- 0.02 mM for 3'-phosphoadenylylsulfate (pH 8.0); Synechococcus sp. [Schmidt 1978]

Source tissue:
- cell culture; Nicotiana tabacum [Schwenn 1980]

Molecular weight:
- 58000 Da (gel filtration); Synechococcus sp. [Schmidt 1978]

pH optimum:
- 8; Synechococcus sp. [Schmidt 1978]
- 8.5; Cyanophora paradoxa [Schmidt 1979]

pH range:
- 7-10 (about 60% of maximal activity at pH 7.0 and about half-maximal activity at pH 10.0); Synechococcus sp. [Schmidt 1978]

Purification:
- partial; Cyanophora paradoxa, Synechococcus sp. [Schmidt 1979, Schmidt 1978]

References:
[Schmidt 1979] Schmidt, A.; Christen, U. A PAPS-dependent sulfotransferase in Cyanophora paradoxa inhibited by 5'-AMP, 5'-ADP, and APS (1979), Z. Naturforsch. C, 34c, 222-228.
[Schmidt 1978] Schmidt, A.; Christen, U. A factor-dependent sulfotransferase specific for 3'-phosphoadenosine-5'-phosphosulfate (PAPS) in the cyanobacterium Synechococus 6301 (1978), Planta, 140, 239-244.
[Schwenn 1980] Schwenn, J.D.; Jender, H.G. Reversed-phase high-performance liquid chromatography of adenine nucleotides: application to the kinetics of an adenosine 3'-phosphate 5'sulphatophosphate sulphotransferase from plants (1980), J. Chromatogr., 193, 285-290.